# Srd5a1 (3-oxo-5-alpha-steroid 4-dehydrogenase 1, P24008), Rattus norvegicus

Lipid metabolism enzyme curated in SwissLipids (SLP:000001641). Curated reactions: 3.

- progesterone + NADPH + H(+) => 5alpha-pregnane-3,20-dione + NADP(+) [RHEA:21954]
- 1 H+ + 1 NADPH + 1 androstenedione => 1 NADP+ + 1 5alpha-androstane-3,17-dione [RHEA:50817]
- testosterone + NADPH + H(+) => 17beta-hydroxy-5alpha-androstan-3-one + NADP(+) [RHEA:50822]